A compound

[Properties]
* Formula: C17H26O4
* Exact mass: 294.1831
* Mol weight: 294.39

[Classification]
* Lipids > PK  Polyketides > PK15 Phenolic lipids > PK1505 Alkyl hydroquinones and derivatives

The compound described above: Embelin
KEGG compound C10342

[Cross-references]
* CAS: 550-24-3
* PubChem: 12528
* ChEBI: 4778
* LIPIDMAPS: LMPK15050006
* KNApSAcK: C00002822
* PDB-CCD: EMJ[PDBj]
* J-GLOBAL: J6.710E
